Caption: Schematic depicting the primary SIRT3 regulated metabolic pathways within mitochondria including oxidative phosphorylation (Ox Phos), fatty acid oxidation, ketogenesis, branched chain amino acid catabolism (BCCA), the TCA cycle, and the urea cycle. Circles represent constituent proteins or protein complexes within each pathway with the number of SIRT3 regulatory sites indicated. Abbreviations include Acetyl-CoA (AcCoA), acetoacetyl-CoA (AcAcCoA), β-hydroxybutyrate (BOHβ), succinyl-CoA (SuccCoA), malonyl-CoA (MalCoA), ammonia (NH3), carbon dioxide (CO2), glutamate (Glu), proline (Pro), valine (Val), leucine (Leu), isoleucine (Iso), cysteine (Cys), adenosine triphosphate (ATP), and phenylacetylglycine (PhenAcGly).
Paper: Label-free quantitative proteomics of the lysine acetylome in mitochondria identifies substrates of SIRT3 in metabolic pathways. Matthew J. Rardin, et al. Proc Natl Acad Sci U S A. 2013 Apr 16;110(16):6601-6606. PMC3631688, F5
Pathway figure: Schematic depicting the primary SIRT3 regulated metabolic pathways within mitochondria including oxidative phosphorylation (Ox Phos), fatty acid oxidation, ketogenesis, branched chain amino acid catabolism (BCCA), the TCA cycle, and the urea cycle
